Pathway figure: The life cycle of SARS-CoV and MERS-CoV in host cells
Paper: From SARS to MERS, Thrusting Coronaviruses into the Spotlight. Zhiqi Song, et al. Viruses. 2019 Jan;11(1):59. PMC6357155, F2
Possible Homo sapiens genes, matched automatically to the figure's text: ACE2, DPP4, PPIA
Possible Mus musculus genes, matched automatically to the figure's text: Ace2, Dpp4, Ppia, nd, sb

Caption: The life cycle of SARS-CoV and MERS-CoV in host cells. SARS-CoV and MERS-CoV enter target cells through an endosomal pathway. The S proteins of SARS and MERS bind to cellular receptor angiotensin-converting enzyme 2 (ACE2) and cellular receptor dipeptidyl peptidase 4 (DPP4), respectively. Following entry of the virus into the host cell, the viral RNA is unveiled in the cytoplasm. ORF1a and ORF1ab are translated to produce pp1a and pp1ab polyproteins, which are cleaved by the proteases that are encoded by ORF1a to yield 16 non-structural proteins that form the RNA replicase–transcriptase complex. This complex drives the production of negative-sense RNAs [(−) RNA] through both replication and transcription. During replication, full-length (−) RNA copies of the genome are produced and used as templates for full-length (+) RNA genomes. During transcription, a subset of 7–9 sub-genomic RNAs, including those encoding all structural proteins, is produced through discontinuous transcription. Although the different sub-genomic mRNAs may contain several open reading frames (ORFs), only the first ORF (that closest to the 5′ end) is translated. Viral nucleocapsids are assembled from genomic RNA and N protein in the cytoplasm, followed by budding into the lumen of the ERGIC (endoplasmic reticulum (ER)–Golgi intermediate compartment). Virions are then released from the infected cell through exocytosis. SARS-CoV, severe acute respiratory syndrome coronavirus; MERS-CoV, Middle East respiratory syndrome coronavirus; S, spike; E, envelope; M, membrane; N, nucleocapsid.
